Organism: Xanthobacter flavus

Member: Transketolase 2, gene cbbT, UniProt Q60103, EC 2.2.1.1
  D-sedoheptulose 7-phosphate + D-glyceraldehyde 3-phosphate = aldehydo-D-ribose 5-phosphate + D-xylulose 5-phosphate [RHEA:10508] PMID:8550527
  Cofactors: Mg(2+), Ca(2+), Mn(2+), Co(2+), thiamine diphosphate
  Regulation: Activity is increased sixfold following autotrophic growth on methanol compared with that of heterotrophically grown cells.
  Evidence for the pathway: curator inference
Member: Transketolase 1, gene tkt, UniProt P51010, EC 2.2.1.1
  D-sedoheptulose 7-phosphate + D-glyceraldehyde 3-phosphate = aldehydo-D-ribose 5-phosphate + D-xylulose 5-phosphate [RHEA:10508]
  Cofactors: Mg(2+), Ca(2+), Mn(2+), Co(2+), thiamine diphosphate
  Function: Catalyzes the transfer of a two-carbon ketol group from a ketose donor to an aldose acceptor, via a covalent intermediate with the cofactor thiamine pyrophosphate (By similarity). Thus, catalyzes the reversible transfer of a two-carbon ketol group from sedoheptulose-7-phosphate to glyceraldehyde-3-phosphate, producing xylulose-5-phosphate and ribose-5-phosphate (By similarity).
  Evidence for the pathway: curator inference

Pathway: pentose phosphate pathway (carbohydrate degradation) in Xanthobacter flavus.
